Text mining of the figure suggests these Homo sapiens genes: G6PD, TIGAR, GAPDH, ATG12

Caption: Glucose metabolism is integrated with autophagy regulation on multiple levels, through modulating glycolysis, ER stress, cellular glutathione and reactive oxygen species levels. On the one hand, in response to glucose deprivation, autophagy can use glycogen stores to generate glucose. On the other hand, glucose levels influence glycosylation, glycolysis and redox status, all have complex relationships to the regulation of autophagy. Decreased glucose increases ER stress and thereby induces autophagy, which can be attenuated by addition of mannose, and exacerbated by thapsigargin or tunicamycin. Depletion of glucose may lead to depletion of glucose-6-phosphate, which decreases metabolites produced by the pentose phosphate pathway (PPP), resulting in increased production of reactive oxygen species (ROS), and increased autophagy. Increase of intracellular reduced glutathione, while can decrease ROS and inhibit autophagy, in certain cell types and conditions is also associated with an increase in autophagy. Low glucose-6-phosphate levels also allow GAPDH to interact with mTOR, activating autophagy. Increased glycolysis enzyme GAPDH also increases Atg12, and thereby increases autophagy. The enzyme TIGAR can be activated by p53, activates hexokinase, and shifts cells away from glycolysis to the PPP, resulting in decreased ROS production and decreased autophagy.
Paper: Cellular Metabolic and Autophagic Pathways: Traffic Control by Redox Signaling. Matthew Dodson, et al. Free Radic Biol Med. ;63:207-221. PMC3729625, F3
Pathway figure: Cellular Metabolic and Autophagic Pathways: Traffic Control by Redox Signaling
